Caption: The cross talk between Notch and NF‐κB signaling pathway
Paper: Gamma‐secretase inhibitor suppressed Notch1 intracellular domain combination with p65 and resulted in the inhibition of the NF‐κB signaling pathway induced by IL‐1β and TNF‐α in nucleus pulposus cells. Yao Huang, et al. J Cell Biochem. 2019 Feb;120(2):1903-1915. PMC6587483, F8
Pathway figure: The cross talk between Notch and NF‐KB signaling pathway
